Pathway figure: CircWHSC1 Promotes Breast Cancer Progression by Regulating the FASN/AMPK/mTOR Axis Through Sponging miR-195-5p
Paper: CircWHSC1 Promotes Breast Cancer Progression by Regulating the FASN/AMPK/mTOR Axis Through Sponging miR-195-5p. Qian Chen, et al. Front Oncol. 2021;11:649242. PMC8766753, F9

Caption: The graphical abstract of the circWHSC1-miR-195-5p-FASN/AMPK/mTOR axis on BC development. circWHSC1 is up-regulated in BC. CircWHSC1 targets miR-195-5p, which inhibits FASN expression. FASN induces inhibitive effects on the AMPK pathway, thus enhancing proliferation, growth, migration, invasion, EMT and relieving apoptosis.
